MNXR169026: reaction in the MetaNetX namespace

Reaction: reduced [NADPH--hemoprotein reductase] (MNXM1090405) + 17beta-estradiol (MNXM733896) + O2 (MNXM735438) = oxidized [NADPH--hemoprotein reductase] (MNXM1090406) + 15alpha-hydroxy-17beta-estradiol (MNXM150216) + H2O (WATER)
Not balanced or not checked.

The same reaction in each source database:
- Rhea 47276: 17beta-estradiol + reduced [NADPH--hemoprotein reductase] + O2 = 15alpha-hydroxy-17beta-estradiol + oxidized [NADPH--hemoprotein reductase] + H2O + H(+)
